trimethyloxamine
Squalus acanthias, Comparative Toxicogenomics Database, MeSH C005855

Interactions in context:
- Zinc inhibits the reaction [trimethyloxamine results in increased expression of HSP70 mRNA] (PMID 17234624)
- Zinc inhibits the reaction [trimethyloxamine results in increased expression of HSP70 protein] (PMID 17234624)
